Organism: Homo sapiens
Category: Metabolite Pathway / Drug Action

Reactions
1. Adenosine triphosphate => Adenosine monophosphate + Pyrophosphate

Regulation
Inhibition (-): Bacterial Ribosome (rplS) [Cytoplasm]; Clomocycline [Cytoplasm]; Clomocycline inhibits Bacterial Ribosome

Linked pathways
Clomocycline inhibits Bacterial Ribosome

Proteins
Bacterial Ribosome (rplS, P0A7K6)

Metabolites
Adenosine monophosphate; Adenosine triphosphate; Clomocycline; Pyrophosphate

Description
Clomocycline is a tetracycline antibiotic that inhibits bacterial cell growth by inhibiting translation. Clomocycline is lipophilic and easily diffuses across cell membranes or enters cells via porin channels in the bacterial membrane. It binds to the 30S ribosomal subunit and prevents the aminoacyl tRNA from binding to the A site of the ribosome-RNA complex. Clomocycline binding is reversible in nature. Clomocycline may be used to treat acne, gum disease, and other bacterial infections such as chalmydia, brucellosis, bartonellosis and cholera. Clomocycline is also effective against certain strains of malaria and may also be prescribed for the treatment of Lyme disease.

Pathway: Clomocycline Action Pathway (SMP0000262, PW000288)